Variant: ADAR mutation
KEGG variant 103v1, Homo sapiens
Type: Loss of function
Gene: ADAR  adenosine deaminase RNA specific

## Variations
* mutations; OmimVar: 146920

## Networks
* RLR signaling (nt06519)

## Diseases
* Aicardi-Goutieres syndrome (H00290)
* Dyschromatosis symmetrica hereditaria (H00880)

## References
* Crow YJ and Stetson DB. The type I interferonopathies: 10 years on. Nat Rev Immunol 22:471-483 (2022) doi:10.1038/s41577-021-00633-9
* Masumoto J et al. Molecular biology of autoinflammatory diseases. Inflamm Regen 41:33 (2021) doi:10.1186/s41232-021-00181-8
* Quin J et al. ADAR RNA Modifications, the Epitranscriptome and Innate Immunity. Trends Biochem Sci 46:758-771 (2021) doi:10.1016/j.tibs.2021.02.002
* Miyamura Y et al. Mutations of the RNA-specific adenosine deaminase gene (DSRAD) are involved in dyschromatosis symmetrica hereditaria. Am J Hum Genet 73:693-9 (2003) doi:10.1086/378209
